# MMP1
Organism: Homo sapiens
Identifier: P03956
Protein name: Interstitial collagenase

Regulation collected from pathway and interaction resources:
1. ETS1 (Protein C-ets-1) activates MMP1 [ACSN, Wang; PMID 10048576, 15111329, 15181457, 16391805, 17615296, 19208835, 21041997, 21081489, 9157999]
2. TIMP1 (Metalloproteinase inhibitor 1) inhibits MMP1 [DIP, HINT, HPRD, Lit-BM-17, SPIKE, Wang; PMID 9063449, 12475252, 17050530, 16189514]
3. FOS (Protein c-Fos) inhibits MMP1 [HINT, Wang; PMID 11689447, 15489293]
4. MMP7 (Matrilysin) activates MMP1 [HPRD, SPIKE, Wang; PMID 7896811, 16189514]
5. CMA1 (Chymase) acts on MMP1 [HPRD, HPRD-phos; PMID 8027075]
6. Signalling regulators without a cited paper, each activates MMP1: ARHGEF1, NFKB1 [KEGG]; COPS5, CRP, CRTC1, CSF2, EP300, ERBB2, ETV4, FBN1, FOSB, FOSL1, GLB1, IL1B, IL22, JUND, LRBA, MAFG, MAP3K1, MAPK8, MMP13, MYC, PLAT, PLAU, PPARG, RXRA, RXRB, RXRG, S100A8, SFN, SMPD1, TRPV1 [Wang]; NFKB1+RELA [KEGG-MEDICUS]
7. Signalling regulators without a cited paper, each inhibits MMP1: CDC42, EDN1, EDNRA, JUN, NR3C1, PHGDH, S100A9, TRIP6 [Wang]
8. FOSB+JUN complex induces transcription of MMP1 [DoRothEA-A, ExTRI, GEREDB, HTRI, NTNU.Curated, TFactS, TRRUST; PMID 10206959, 10618718, 10913304, 10995748, 11535608, 11997078, 12430174, 12525489, 12538496, 12871225, 14519134, 15075337, 15090544, 15108353, 15688379, 16205632, 16267613, 16380175, 16707434, 1682056, 16877350, 16959273, 18625714, 18802113, 19028685, 19407340, 19708869, 19885545, 20225236, 20429888, 20463008, 21241837, 21410405, 21554891, 21640141, 22314224, 22437631, 25339983, 7752115, 8798622, 9178763, 9212060, 9266691, 9334186, 9537651, 9989817]
9. FOSB+JUNB complex induces transcription of MMP1 [DoRothEA-A, ExTRI, GEREDB, HTRI, NTNU.Curated, TFactS, TRRUST; PMID 10206959, 10618718, 10913304, 10995748, 11535608, 11997078, 12430174, 12525489, 12538496, 12871225, 14519134, 15075337, 15090544, 15108353, 15688379, 16205632, 16267613, 16380175, 16707434, 1682056, 16877350, 16959273, 18625714, 18802113, 19028685, 19407340, 19708869, 19885545, 20225236, 20429888, 20463008, 21241837, 21410405, 21554891, 21640141, 22314224, 22437631, 25339983, 7752115, 8798622, 9178763, 9212060, 9266691, 9334186, 9537651, 9989817]
10. FOSB+JUND complex induces transcription of MMP1 [DoRothEA-A, ExTRI, GEREDB, HTRI, NTNU.Curated, TFactS, TRRUST; PMID 10206959, 10618718, 10913304, 10995748, 11535608, 11997078, 12430174, 12525489, 12538496, 12871225, 14519134, 15075337, 15090544, 15108353, 15688379, 16205632, 16267613, 16380175, 16707434, 1682056, 16877350, 16959273, 18625714, 18802113, 19028685, 19407340, 19708869, 19885545, 20225236, 20429888, 20463008, 21241837, 21410405, 21554891, 21640141, 22314224, 22437631, 25339983, 7752115, 8798622, 9178763, 9212060, 9266691, 9334186, 9537651, 9989817]
11. FOSL1+JUN complex induces transcription of MMP1 [DoRothEA-A, ExTRI, GEREDB, HTRI, NTNU.Curated, TFactS, TRRUST; PMID 10206959, 10618718, 10913304, 10995748, 11535608, 11997078, 12430174, 12525489, 12538496, 12871225, 14519134, 15075337, 15090544, 15108353, 15688379, 16205632, 16267613, 16380175, 16707434, 1682056, 16877350, 16959273, 18625714, 18802113, 19028685, 19407340, 19708869, 19885545, 20225236, 20429888, 20463008, 21241837, 21410405, 21554891, 21640141, 22314224, 22437631, 25339983, 7752115, 8798622, 9178763, 9212060, 9266691, 9334186, 9537651, 9989817]
12. FOSL1+JUNB complex induces transcription of MMP1 [DoRothEA-A, ExTRI, GEREDB, HTRI, NTNU.Curated, TFactS, TRRUST; PMID 10206959, 10618718, 10913304, 10995748, 11535608, 11997078, 12430174, 12525489, 12538496, 12871225, 14519134, 15075337, 15090544, 15108353, 15688379, 16205632, 16267613, 16380175, 16707434, 1682056, 16877350, 16959273, 18625714, 18802113, 19028685, 19407340, 19708869, 19885545, 20225236, 20429888, 20463008, 21241837, 21410405, 21554891, 21640141, 22314224, 22437631, 25339983, 7752115, 8798622, 9178763, 9212060, 9266691, 9334186, 9537651, 9989817]
13. FOSL1+JUND complex induces transcription of MMP1 [DoRothEA-A, ExTRI, GEREDB, HTRI, NTNU.Curated, TFactS, TRRUST; PMID 10206959, 10618718, 10913304, 10995748, 11535608, 11997078, 12430174, 12525489, 12538496, 12871225, 14519134, 15075337, 15090544, 15108353, 15688379, 16205632, 16267613, 16380175, 16707434, 1682056, 16877350, 16959273, 18625714, 18802113, 19028685, 19407340, 19708869, 19885545, 20225236, 20429888, 20463008, 21241837, 21410405, 21554891, 21640141, 22314224, 22437631, 25339983, 7752115, 8798622, 9178763, 9212060, 9266691, 9334186, 9537651, 9989817]
14. FOSL2+JUN complex induces transcription of MMP1 [DoRothEA-A, ExTRI, GEREDB, HTRI, NTNU.Curated, TFactS, TRRUST; PMID 10206959, 10618718, 10913304, 10995748, 11535608, 11997078, 12430174, 12525489, 12538496, 12871225, 14519134, 15075337, 15090544, 15108353, 15688379, 16205632, 16267613, 16380175, 16707434, 1682056, 16877350, 16959273, 18625714, 18802113, 19028685, 19407340, 19708869, 19885545, 20225236, 20429888, 20463008, 21241837, 21410405, 21554891, 21640141, 22314224, 22437631, 25339983, 7752115, 8798622, 9178763, 9212060, 9266691, 9334186, 9537651, 9989817]
15. FOSL2+JUNB complex induces transcription of MMP1 [DoRothEA-A, ExTRI, GEREDB, HTRI, NTNU.Curated, TFactS, TRRUST; PMID 10206959, 10618718, 10913304, 10995748, 11535608, 11997078, 12430174, 12525489, 12538496, 12871225, 14519134, 15075337, 15090544, 15108353, 15688379, 16205632, 16267613, 16380175, 16707434, 1682056, 16877350, 16959273, 18625714, 18802113, 19028685, 19407340, 19708869, 19885545, 20225236, 20429888, 20463008, 21241837, 21410405, 21554891, 21640141, 22314224, 22437631, 25339983, 7752115, 8798622, 9178763, 9212060, 9266691, 9334186, 9537651, 9989817]
16. FOSL2+JUND complex induces transcription of MMP1 [DoRothEA-A, ExTRI, GEREDB, HTRI, NTNU.Curated, TFactS, TRRUST; PMID 10206959, 10618718, 10913304, 10995748, 11535608, 11997078, 12430174, 12525489, 12538496, 12871225, 14519134, 15075337, 15090544, 15108353, 15688379, 16205632, 16267613, 16380175, 16707434, 1682056, 16877350, 16959273, 18625714, 18802113, 19028685, 19407340, 19708869, 19885545, 20225236, 20429888, 20463008, 21241837, 21410405, 21554891, 21640141, 22314224, 22437631, 25339983, 7752115, 8798622, 9178763, 9212060, 9266691, 9334186, 9537651, 9989817]
17. FOS+JUN complex induces transcription of MMP1 [DoRothEA-A, ExTRI, GEREDB, HTRI, NTNU.Curated, TFactS, TRRUST; PMID 10206959, 10618718, 10913304, 10995748, 11535608, 11997078, 12430174, 12525489, 12538496, 12871225, 14519134, 15075337, 15090544, 15108353, 15688379, 16205632, 16267613, 16380175, 16707434, 1682056, 16877350, 16959273, 18625714, 18802113, 19028685, 19407340, 19708869, 19885545, 20225236, 20429888, 20463008, 21241837, 21410405, 21554891, 21640141, 22314224, 22437631, 25339983, 7752115, 8798622, 9178763, 9212060, 9266691, 9334186, 9537651, 9989817]
18. FOS+JUNB complex induces transcription of MMP1 [DoRothEA-A, ExTRI, GEREDB, HTRI, NTNU.Curated, TFactS, TRRUST; PMID 10206959, 10618718, 10913304, 10995748, 11535608, 11997078, 12430174, 12525489, 12538496, 12871225, 14519134, 15075337, 15090544, 15108353, 15688379, 16205632, 16267613, 16380175, 16707434, 1682056, 16877350, 16959273, 18625714, 18802113, 19028685, 19407340, 19708869, 19885545, 20225236, 20429888, 20463008, 21241837, 21410405, 21554891, 21640141, 22314224, 22437631, 25339983, 7752115, 8798622, 9178763, 9212060, 9266691, 9334186, 9537651, 9989817]
19. FOS+JUND complex induces transcription of MMP1 [DoRothEA-A, ExTRI, GEREDB, HTRI, NTNU.Curated, TFactS, TRRUST; PMID 10206959, 10618718, 10913304, 10995748, 11535608, 11997078, 12430174, 12525489, 12538496, 12871225, 14519134, 15075337, 15090544, 15108353, 15688379, 16205632, 16267613, 16380175, 16707434, 1682056, 16877350, 16959273, 18625714, 18802113, 19028685, 19407340, 19708869, 19885545, 20225236, 20429888, 20463008, 21241837, 21410405, 21554891, 21640141, 22314224, 22437631, 25339983, 7752115, 8798622, 9178763, 9212060, 9266691, 9334186, 9537651, 9989817]
20. JUN complex induces transcription of MMP1 [DoRothEA-A, ExTRI, GEREDB, HTRI, NTNU.Curated, TFactS, TRRUST; PMID 10206959, 10618718, 10913304, 10995748, 11535608, 11997078, 12430174, 12525489, 12538496, 12871225, 14519134, 15075337, 15090544, 15108353, 15688379, 16205632, 16267613, 16380175, 16707434, 1682056, 16877350, 16959273, 18625714, 18802113, 19028685, 19407340, 19708869, 19885545, 20225236, 20429888, 20463008, 21241837, 21410405, 21554891, 21640141, 22314224, 22437631, 25339983, 7752115, 8798622, 9178763, 9212060, 9266691, 9334186, 9537651, 9989817]
21. JUNB complex induces transcription of MMP1 [DoRothEA-A, ExTRI, GEREDB, HTRI, NTNU.Curated, TFactS, TRRUST; PMID 10206959, 10618718, 10913304, 10995748, 11535608, 11997078, 12430174, 12525489, 12538496, 12871225, 14519134, 15075337, 15090544, 15108353, 15688379, 16205632, 16267613, 16380175, 16707434, 1682056, 16877350, 16959273, 18625714, 18802113, 19028685, 19407340, 19708869, 19885545, 20225236, 20429888, 20463008, 21241837, 21410405, 21554891, 21640141, 22314224, 22437631, 25339983, 7752115, 8798622, 9178763, 9212060, 9266691, 9334186, 9537651, 9989817]
22. JUNB+JUND complex induces transcription of MMP1 [DoRothEA-A, ExTRI, GEREDB, HTRI, NTNU.Curated, TFactS, TRRUST; PMID 10206959, 10618718, 10913304, 10995748, 11535608, 11997078, 12430174, 12525489, 12538496, 12871225, 14519134, 15075337, 15090544, 15108353, 15688379, 16205632, 16267613, 16380175, 16707434, 1682056, 16877350, 16959273, 18625714, 18802113, 19028685, 19407340, 19708869, 19885545, 20225236, 20429888, 20463008, 21241837, 21410405, 21554891, 21640141, 22314224, 22437631, 25339983, 7752115, 8798622, 9178763, 9212060, 9266691, 9334186, 9537651, 9989817]
23. JUND complex induces transcription of MMP1 [DoRothEA-A, ExTRI, GEREDB, HTRI, NTNU.Curated, TFactS, TRRUST; PMID 10206959, 10618718, 10913304, 10995748, 11535608, 11997078, 12430174, 12525489, 12538496, 12871225, 14519134, 15075337, 15090544, 15108353, 15688379, 16205632, 16267613, 16380175, 16707434, 1682056, 16877350, 16959273, 18625714, 18802113, 19028685, 19407340, 19708869, 19885545, 20225236, 20429888, 20463008, 21241837, 21410405, 21554891, 21640141, 22314224, 22437631, 25339983, 7752115, 8798622, 9178763, 9212060, 9266691, 9334186, 9537651, 9989817]
24. JUN+JUNB complex induces transcription of MMP1 [DoRothEA-A, ExTRI, GEREDB, HTRI, NTNU.Curated, TFactS, TRRUST; PMID 10206959, 10618718, 10913304, 10995748, 11535608, 11997078, 12430174, 12525489, 12538496, 12871225, 14519134, 15075337, 15090544, 15108353, 15688379, 16205632, 16267613, 16380175, 16707434, 1682056, 16877350, 16959273, 18625714, 18802113, 19028685, 19407340, 19708869, 19885545, 20225236, 20429888, 20463008, 21241837, 21410405, 21554891, 21640141, 22314224, 22437631, 25339983, 7752115, 8798622, 9178763, 9212060, 9266691, 9334186, 9537651, 9989817]
25. JUN+JUND complex induces transcription of MMP1 [DoRothEA-A, ExTRI, GEREDB, HTRI, NTNU.Curated, TFactS, TRRUST; PMID 10206959, 10618718, 10913304, 10995748, 11535608, 11997078, 12430174, 12525489, 12538496, 12871225, 14519134, 15075337, 15090544, 15108353, 15688379, 16205632, 16267613, 16380175, 16707434, 1682056, 16877350, 16959273, 18625714, 18802113, 19028685, 19407340, 19708869, 19885545, 20225236, 20429888, 20463008, 21241837, 21410405, 21554891, 21640141, 22314224, 22437631, 25339983, 7752115, 8798622, 9178763, 9212060, 9266691, 9334186, 9537651, 9989817]
26. JUN (Transcription factor Jun) induces transcription of MMP1 [DoRothEA-A, ExTRI, HTRI, HTRIdb, IntAct, KEGG, NTNU.Curated, TFactS, TRRUST, DoRothEA confidence A; PMID 10206959, 10913304, 10914841, 10995748, 11156425, 11259586, 12871225, 14550555, 15027120, 15090544, 15467742, 16317516, 16380175, 16569638, 16707434, 19028685, 19708869, 20225236, 20463008, 20648623, 21640141, 22437631, 8798622, 9178763, 9334186, 9923649]
27. ETS1 (Protein C-ets-1) induces transcription of MMP1 [ExTRI, KEGG, NTNU.Curated, TRRUST, DoRothEA confidence A; PMID 10949659, 11556732, 11829472, 11830328, 15247905, 15972796, 16278291, 16317516, 16569638, 17214640, 17283078, 20826544, 21244711, 23060436, 9178763]
28. NFKB1 complex induces transcription of MMP1 [ExTRI, GEREDB, TRRUST; PMID 11376631, 12483727, 15308634, 16210649, 16278291, 16385502, 19055644, 19639210, 21554891, 23155052, 23775082]
29. NFKB1+NFKB2 complex induces transcription of MMP1 [ExTRI, GEREDB, TRRUST; PMID 11376631, 12483727, 15308634, 16210649, 16278291, 16385502, 19055644, 19639210, 21554891, 23155052, 23775082]
30. NFKB1+REL complex induces transcription of MMP1 [ExTRI, GEREDB, TRRUST; PMID 11376631, 12483727, 15308634, 16210649, 16278291, 16385502, 19055644, 19639210, 21554891, 23155052, 23775082]
31. NFKB1+RELA complex induces transcription of MMP1 [ExTRI, GEREDB, TRRUST; PMID 11376631, 12483727, 15308634, 16210649, 16278291, 16385502, 19055644, 19639210, 21554891, 23155052, 23775082]
32. NFKB1+RELB complex induces transcription of MMP1 [ExTRI, GEREDB, TRRUST; PMID 11376631, 12483727, 15308634, 16210649, 16278291, 16385502, 19055644, 19639210, 21554891, 23155052, 23775082]
33. NFKB2 complex induces transcription of MMP1 [ExTRI, GEREDB, TRRUST; PMID 11376631, 12483727, 15308634, 16210649, 16278291, 16385502, 19055644, 19639210, 21554891, 23155052, 23775082]
34. NFKB2+REL complex induces transcription of MMP1 [ExTRI, GEREDB, TRRUST; PMID 11376631, 12483727, 15308634, 16210649, 16278291, 16385502, 19055644, 19639210, 21554891, 23155052, 23775082]
35. NFKB2+RELA complex induces transcription of MMP1 [ExTRI, GEREDB, TRRUST; PMID 11376631, 12483727, 15308634, 16210649, 16278291, 16385502, 19055644, 19639210, 21554891, 23155052, 23775082]
36. NFKB2+RELB complex induces transcription of MMP1 [ExTRI, GEREDB, TRRUST; PMID 11376631, 12483727, 15308634, 16210649, 16278291, 16385502, 19055644, 19639210, 21554891, 23155052, 23775082]
37. REL complex induces transcription of MMP1 [ExTRI, GEREDB, TRRUST; PMID 11376631, 12483727, 15308634, 16210649, 16278291, 16385502, 19055644, 19639210, 21554891, 23155052, 23775082]
38. RELA complex induces transcription of MMP1 [ExTRI, GEREDB, TRRUST; PMID 11376631, 12483727, 15308634, 16210649, 16278291, 16385502, 19055644, 19639210, 21554891, 23155052, 23775082]
39. RELA+RELB complex induces transcription of MMP1 [ExTRI, GEREDB, TRRUST; PMID 11376631, 12483727, 15308634, 16210649, 16278291, 16385502, 19055644, 19639210, 21554891, 23155052, 23775082]
40. RELB complex induces transcription of MMP1 [ExTRI, GEREDB, TRRUST; PMID 11376631, 12483727, 15308634, 16210649, 16278291, 16385502, 19055644, 19639210, 21554891, 23155052, 23775082]
41. REL+RELA complex induces transcription of MMP1 [ExTRI, GEREDB, TRRUST; PMID 11376631, 12483727, 15308634, 16210649, 16278291, 16385502, 19055644, 19639210, 21554891, 23155052, 23775082]
42. REL+RELB complex induces transcription of MMP1 [ExTRI, GEREDB, TRRUST; PMID 11376631, 12483727, 15308634, 16210649, 16278291, 16385502, 19055644, 19639210, 21554891, 23155052, 23775082]
43. FOS (Protein c-Fos) induces transcription of MMP1 [DoRothEA-A, ENCODE-proximal, ExTRI, HTRI, HTRIdb, IntAct, JASPAR, KEGG, NTNU.Curated, TRRUST, DoRothEA confidence A; PMID 10684971, 10914841, 11665970, 15090544, 15467742, 16380175, 19028685, 20463008, 9334186]
44. NFKB1 (Nuclear factor NF-kappa-B p105 subunit) induces transcription of MMP1 [ExTRI, GEREDB, KEGG, TRRUST, DoRothEA confidence D; PMID 11376631, 12483727, 16210649, 16278291, 16385502, 19055644, 9811054]
45. TP53 (Cellular tumor antigen p53) represses transcription of MMP1 [ExTRI, GEREDB, TRRUST, DoRothEA confidence D; PMID 10206959, 11850838, 12430174, 15108353, 18557930, 18625714, 21056989]
46. FOSL1 (Fos-related antigen 1) induces transcription of MMP1 [ARACNe-GTEx, ExTRI, NTNU.Curated, TFe, TRRUST, DoRothEA confidence A; PMID 10913304, 14519134, 18802113, 21640141, 22437631, 25339983]
47. STAT3 (Signal transducer and activator of transcription 3) induces transcription of MMP1 [ExTRI, NTNU.Curated, Pavlidis2021, TRRUST, DoRothEA confidence D; PMID 11665970, 14688368, 16205632, 17460772, 21410405]
48. ETV4 (ETS translocation variant 4) induces transcription of MMP1 [ARACNe-GTEx, ExTRI, NTNU.Curated, TRRUST, DoRothEA confidence D; PMID 14519134, 16707434, 9537651, 9794472]
49. FLI1 (Friend leukemia integration 1 transcription factor) represses transcription of MMP1 [ExTRI, TRRUST, DoRothEA confidence D; PMID 14550555, 15972796, 16829517, 9178763]
50. PPARG (Peroxisome proliferator-activated receptor gamma) represses transcription of MMP1 [DoRothEA-A, ExTRI, GEREDB, HTRI, HTRIdb, KEGG, NTNU.Curated, TRRUST, DoRothEA confidence A; PMID 11869069, 15090544, 19046432, 19296842]
51. RELA (Transcription factor p65) induces transcription of MMP1 [TRRUST, DoRothEA confidence D; PMID 11376631, 16210649, 16278291, 16385502]
52. MAZ (Myc-associated zinc finger protein) induces transcription of MMP1 [ExTRI, IntAct, TRRUST, DoRothEA confidence A; PMID 12528113, 16380175, 19028685]
53. CITED2 (Cbp/p300-interacting transactivator 2) represses transcription of MMP1 [NTNU.Curated, SIGNOR, TRRUST; PMID 12960175, 20826544]
54. ETV1 (ETS translocation variant 1) induces transcription of MMP1 [ExTRI, NTNU.Curated; PMID 11593430, 14550555]
55. ETV2 (ETS translocation variant 2) induces transcription of MMP1 [ExTRI, GOA, NTNU.Curated; PMID 12087183, 16619273]
56. SMAD3 (SMAD family member 3) induces transcription of MMP1 [ExTRI, NTNU.Curated, TFactS, DoRothEA confidence D; PMID 10995748, 11502752]
57. SP100 (Nuclear autoantigen Sp-100) represses transcription of MMP1 [ExTRI, GEREDB, NTNU.Curated; PMID 15247905, 15592518]
58. ZEB1 (Zinc finger E-box-binding homeobox 1) represses transcription of MMP1 [ExTRI, GEREDB, NTNU.Curated; PMID 19116136, 21241837]
59. ATF3 (Cyclic AMP-dependent transcription factor ATF-3) represses transcription of MMP1 [ExTRI, NTNU.Curated; PMID 18802113]
60. BACH1 (Transcription regulator protein BACH1) induces transcription of MMP1 [TRRUST, DoRothEA confidence D; PMID 21873975]
61. BATF3 (Basic leucine zipper transcriptional factor ATF-like 3) represses transcription of MMP1 [ExTRI, GOA; PMID 15467742]
62. CEBPA (CCAAT/enhancer-binding protein alpha) induces transcription of MMP1 [ExTRI, NTNU.Curated; PMID 19723873]
63. CEBPB (CCAAT/enhancer-binding protein beta) induces transcription of MMP1 [ExTRI, KEGG, TRRUST, DoRothEA confidence D; PMID 19723873]
64. COP1 (E3 ubiquitin-protein ligase COP1) represses transcription of MMP1 [TRRUST; PMID 12615916]
65. CREB1 (Cyclic AMP-responsive element-binding protein 1) induces transcription of MMP1 [ExTRI, NTNU.Curated; PMID 23775082]
66. CTNNB1 (Catenin beta-1) induces transcription of MMP1 [TFactS; PMID 12384519]
67. ERG (Transcriptional regulator ERG) induces transcription of MMP1 [NTNU.Curated; PMID 8957070]
68. ETS2 (Protein C-ets-2) induces transcription of MMP1 [ExTRI, NTNU.Curated, TRRUST, DoRothEA confidence D; PMID 21244711]
69. ETV3 (ETS translocation variant 3) represses transcription of MMP1 [ExTRI, NTNU.Curated, TRRUST, DoRothEA confidence D; PMID 10913304]
70. FOXO3 (Forkhead box protein O3) induces transcription of MMP1 [TFactS; PMID 18239069]
71. GATA3 (Trans-acting T-cell-specific transcription factor GATA-3) induces transcription of MMP1 [ExTRI, NTNU.Curated, TRRUST, DoRothEA confidence D; PMID 21244711]
72. MYC (Myc proto-oncogene protein) induces transcription of MMP1 [ExTRI, KEGG; PMID 23722468]
73. NFKBIA (NF-kappa-B inhibitor alpha) regulates transcription of MMP1 [TRRUST; PMID 11376631]
74. NR4A2 (Nuclear receptor subfamily 4 group A member 2) represses transcription of MMP1 [ExTRI, GEREDB, NTNU.Curated, TRRUST, DoRothEA confidence D; PMID 17283078]
75. PAX5 (Paired box protein Pax-5) represses transcription of MMP1 [TRRUST, DoRothEA confidence D; PMID 22105368]
76. SMAD1 (SMAD family member 1) induces transcription of MMP1 [ExTRI, NTNU.Curated; PMID 11502752]
77. SMAD2 (SMAD family member 2) represses transcription of MMP1 [ExTRI, NTNU.Curated; PMID 11502752]
78. SMAD4 (SMAD family member 4) induces transcription of MMP1 [ExTRI, NTNU.Curated; PMID 11502752]
79. SMAD7 (SMAD family member 7) induces transcription of MMP1 [ExTRI, NTNU.Curated; PMID 11502752]
80. TWIST1 (Twist-related protein 1) induces transcription of MMP1 [TRRUST, DoRothEA confidence D; PMID 23222305]
81. WNT7A (Protein Wnt-7a) induces transcription of MMP1 [SIGNOR; PMID 29549123]
82. ZEB2 (Zinc finger E-box-binding homeobox 2) induces transcription of MMP1 [ExTRI, NTNU.Curated; PMID 21236582]
83. ZMYND8 (MYND-type zinc finger-containing chromatin reader ZMYND8) represses transcription of MMP1 [SIGNOR; PMID 27477906]
84. ZNF384 (Zinc finger protein 384) induces transcription of MMP1 [SIGNOR; PMID 10669742]
85. ZNF410 (Zinc finger protein 410) induces transcription of MMP1 [ExTRI, TRRUST, DoRothEA confidence D; PMID 12370286]
86. hsa-miR-1-3p targets the mRNA of MMP1 [miRecords; PMID 15685193]
87. hsa-miR-222-3p targets the mRNA of MMP1 [miR2Disease, miRTarBase, miRecords; PMID 19487542]
88. hsa-miR-27a* targets the mRNA of MMP1 [miRTarBase; PMID 32790210]
89. hsa-miR-526b* targets the mRNA of MMP1 [miRTarBase; PMID 26292968]
90. Small molecules without a cited paper, each acts on MMP1: 5284616, 6279, 657181 [CancerDrugsDB]
91. Cleavage at Leu102 by CMA1 [HPRD; PMID 8027075]
92. Binding partners, no direction known: BCAN [HPRD, SPIKE; PMID 10986281, 16189514]; BSG [HPRD, SPIKE; PMID 10706100, 16189514]; CXCL5 [HINT, InnateDB; PMID 17375198, 18660381]; CXCL8 [HINT, InnateDB; PMID 17375198, 18660381]

Intercellular roles and location: ecm, ecm regulator, extracellular, intracellular, receptor, secreted, secreted enzyme, secreted peptidase
NetPath pathways: Androgen receptor (AR); Notch